RRAS2 (Homo sapiens): relations recorded in Comparative Toxicogenomics Database
Pathway Commons computed the links between genes from records about chemicals. Many just mean that two genes share a chemical or a treatment in the cited papers.

RRAS2 has its expression controlled by FGF2 [PMID 37664457]; NAT10 [PMID 35877022]; PPARA [PMID 19710929].
RRAS2 has its state changed by AQP7 [PMID 11972053, 32406909]; AQP9 [PMID 11972053, 19341753, 32406909]; AS3MT [PMID 28537708, 32406909]; CTSL [PMID 23968587, 32406909]; GSTO1 [PMID 16930657, 32406909]; PNP [PMID 12928150, 19248796, 32406909]; SLCO1B1 [PMID 16479312, 32406909].
RRAS2 is affected by 1-naphthyl isothiocyanate [PMID 27344345]; 2-(chloromethyl)pyridine [PMID 26198647]; 5-aza-2'-deoxycytidine [PMID 23300844]; Arsenic Trioxide [PMID 25419056]; Bisphenol B [PMID 34186270]; Copper [PMID 30911355]; FR900359 [PMID 37730182]; N(alpha)-methyl-L-tryptophan [PMID 31054353]; N-methyl-4-phenylpyridinium; Silver [PMID 26551752]; U0126 [PMID 12710931]; aflatoxin B1 [PMID 27153756]; aristolochic acid A [PMID 33212167]; arsenite(3-) [PMID 32406909]; azathioprine [PMID 26198647]; benzo[a]pyrene [PMID 20064835, 22228805, 27901495]; benzo[a]pyrene diol epoxide I [PMID 19150397]; bisphenol A [PMID 21786754, 30903817, 31601247, 33376534, 34186270, 37567409]; bisphenol F [PMID 34186270]; carbamazepine [PMID 24752500, 25979313]; chelator [PMID 30911355]; chenodeoxycholic acid [PMID 32152650]; cisplatin [PMID 23300844]; cobalt dichloride [PMID 19376846]; copper(II) sulfate [PMID 19549813].
RRAS2 is affected by cyclophosphamide [PMID 17403535]; cyclosporin A [PMID 25562108, 27989131, 32152650]; deoxycholic acid [PMID 32152650]; dexamethasone [PMID 25047013]; diazinon [PMID 26198647]; diclofenac [PMID 24752500]; dicrotophos [PMID 28302478]; fulvestrant [PMID 31601247]; glycochenodeoxycholic acid [PMID 32152650]; glycocholic acid [PMID 32152650]; glycodeoxycholic acid [PMID 32152650]; hydrogen peroxide [PMID 23410634]; ivermectin [PMID 32959892]; menadione [PMID 23410634]; nefazodone [PMID 32152650]; obeticholic acid [PMID 27939613]; phenobarbital [PMID 19159669]; pirinixic acid [PMID 19710929]; sodium arsenite [PMID 17879257, 20886546]; sunitinib [PMID 31533062]; temozolomide [PMID 31758290]; tert-butyl hydroperoxide [PMID 23410634]; valproic acid [PMID 17963808, 25979313, 29154799]; zoledronic acid [PMID 28871336].
RRAS2 is in a complex with G3BP1.